Predicted human protein complexes, hu.MAP 2.0, confidence level 5 of 5 (1 is the highest)

Complex 03756: PTPN21, RHPN1, MELK
Complex 03761: EPB41L5, BLTP3A, HECTD1, CHD9
Complex 03764: ZBTB43, CCNL2, CCNY
Complex 03765: SH3PXD2A, STK19
Complex 03766: PTPN13, MIPOL1, MRPS34, DDX55, NINL, RGS2
Complex 03772: MPHOSPH9, PLEKHG1, SIPA1L3, SIPA1L2, SIPA1L1, FAM83H, SAMD4B, TRIM27, USP54, CEP78, LZTS1, LZTS2, TROAP, TRAF5, C2CD5, ALMS1, HSPB8
Complex 03774: DCLRE1C, PYHIN1, ZSWIM8, TRIM26, SPINK5
Complex 03780: CDK14, YES1, FGR
Complex 03782: LGALS3BP, ZNF451, SPRYD3
Complex 03784: LAMTOR5, LAMTOR3, BLOC1S1, LAMTOR1, LAMTOR2, BORCS8, CCDC57, BORCS6, ODF2L, KXD1
Complex 03785: NFATC2IP, ARFGAP3, INPP4A, PRADC1, RAD54L, SBNO1, NTAQ1, CRTC2, NET1, SIX4, MTG2, ZHX3, ERN1, SHB
Complex 03788: KDM1B, ASXL2, MBD5, MBD6, BAP1, NSD3
Complex 03797: SERTAD4, PPP2R2D, PPP2R2A, PABIR2, FBXL16, PTPDC1, PABIR1, ZNF235, FOXC2, CDCA4, ATOSA, FOXC1, ZFP1, XPOT, UNG
Complex 03808: KPNA3, KPNA4, CAND1
Complex 03812: DLGAP4, MAT2B
Complex 03814: IMPDH2, PHYKPL, GRPEL2, ANKRD9, UGDH
Complex 03831: SRFBP1, DEFB1, FBXW5
Complex 03833: RHOBTB1, BPIFA2
Complex 03834: TMEM209, NUP153, CDCA2
Complex 03839: DENND4A, METTL6, PLS1, PLS3, LCP1, WNK1
Complex 03843: MTFR1L, NT5C3A, GHITM, UQCC6
Complex 03846: HTRA4, OTUD4
Complex 03849: CALHM4, PADI4, PADI3
Complex 03854: FAM114A1, MAPRE3, CDKN2C, WDR45B, GAS2L1, CCND1, UBE2A, PLCG1
Complex 03856: ZC3H7B, ZC3H7A, RNF214, N4BP2, SMG1, TTC3
Complex 03860: YEATS4, FOXR2, JAZF1, MRGBP, TRRAP, MEAF6, EP400, VPS72, FOXR1, PLAC1, DMAP1, MBTD1, KAT5, MYCL, EPC1, BRD8, ING3, EPC2, MYC
Complex 03863: ATXN7L3, PCDHB15, ATXN7L2, ATXN7L1, USP27X, USP22, ATXN7, ENY2, TSFM
Complex 03873: FAM199X, SETD1B, SETD1A, BOD1L1, ASH2L, KDM6A, KMT2D, RBBP5, KMT2A, NCOA6, HCFC2, KMT2B, CXXC1, RERE, ATN1, WDR5, MDK
Complex 03877: PRICKLE3, METTL18, PRDM10, MEF2A
Complex 03878: BMERB1, BFSP1
Complex 03882: MCCC1, GLUL, TCHP, NME7
Complex 03886: ARL17A;ARL17B, TSPAN3, PI4K2A, EPHA5, CD320
Complex 03888: BCLAF1, THRAP3, SPEN
Complex 03890: ANKRD39, KBTBD6, LRRC42, KLHL11, KCTD20, KLHL42, KLHL23, BTBD10, KLHL24, KCTD6, ARMC5, KLHL8, CUL3
Complex 03891: DPYD, ALAD, CNN2, HPD
Complex 03894: CARD19, TRAK1, RHOT1, TRAK2
Complex 03898: HNRNPLL, ESRP2, LIMK2, SETD2, TBX3
Complex 03905: USP20, CBX7
Complex 03911: TMEM167A, WASHC2A, BLOC1S4, IER3IP1, FAM221B, WASHC3, MGAT4A, RB1CC1, WASHC4, ATG101, WASHC5, ATG13, PMEL, ULK1, WASH3P, WASH6P
Complex 03915: CACTIN, NUDCD1, STEEP1, DHX32, DHX8